Regulator: YBX1 (Y-box binding protein 1)
Species: Homo sapiens
Database: CollecTRI2
Regulator class: DNA-binding transcription factor
Content: signed links from curated resources and from text mining of abstracts (ExTRI2); counts in brackets are statements of an increase or a decrease

Activated targets (176):
- ABCA4: ExTRI2; PMID 30903644
- ABCB1: ExTRI2, TRRUST, SIGNOR, NTNU Curated (58 up, 7 down); PMID 10644769, 17072343, 18234965, 15569157, 10411657, 12565174, 18809583, 36831428 and 47 more
- ABCC1: ExTRI2 (4 up, 1 down); PMID 26961872, 16849566, 11369762, 16489918
- ACTA1: ExTRI2; PMID 32340273
- ACTB: ExTRI2, GEREDB (2 up, 0 down); PMID 17082189
- AGT: HTRI, TRRUST, DoRothEA_A (2 up, 0 down); PMID 11829142
- AKT1: ExTRI2 (3 up, 0 down); PMID 30426615, 37339496, 32475063, 25645014, 31947591
- ALPP: ExTRI2; PMID 34965997
- ANGPT4: ExTRI2; PMID 32423800
- ANGPTL3: ExTRI2; PMID 32423800, 37290675
- ANXA8: ExTRI2 (2 up, 0 down); PMID 35508543
- APEX1: ExTRI2; PMID 27544639
- AR: ExTRI2, TRRUST (3 up, 0 down); PMID 21652770, 24740858, 26857528, 23786771, 32178290
- AREG: ExTRI2 (5 up, 0 down); PMID 31004257, 23851501
- ARHGEF7: ExTRI2; PMID 21645560
- ATG7: ExTRI2; PMID 34662704
- AURKA: ExTRI2 (3 up, 0 down); PMID 33976741
- BCL2: ExTRI2 (3 up, 2 down); PMID 25993060, 26430912, 32475063, 33763698, 30903644
- BCL2L1: ExTRI2; PMID 29246296
- BECN1 (beclin 1): ExTRI2; PMID 32561752
- BGLAP: ExTRI2 (2 up, 0 down); PMID 11084646, 34965997
- BMI1: ExTRI2; PMID 24648416
- BMP7: ExTRI2, NTNU Curated (4 up, 0 down); PMID 21308742, 31151477, 23987512, 33627425
- BRCA1: ExTRI2 (2 up, 0 down); PMID 37489617
- CASP3: ExTRI2 (2 up, 1 down); PMID 26430912, 27384875, 25993060
- CAT: ExTRI2; PMID 35151240
- CBX3: ExTRI2; PMID 35637952
- CCL2: ExTRI2 (4 up, 4 down); PMID 22801372, 35990936, 23872051, 38020179
- CCL5: ExTRI2, NTNU Curated (9 up, 1 down); PMID 17893273, 18800033, 24947514, 21943779, 23872051, 28610763, 33247987, 22095791
- CCNA2: ExTRI2, NTNU Curated (6 up, 1 down); PMID 12695516, 23462806, 25993060, 30947518
- CCND1: ExTRI2 (10 up, 2 down); PMID 25993060, 31495785, 23462806, 34696665, 24885403, 24774443, 28928774, 37540752 and 3 more
- CD274: ExTRI2 (8 up, 0 down); PMID 31113805, 37649487, 37993085, 34011528, 36265523
- CD44: ExTRI2 (16 up, 1 down); PMID 20332234, 30012862, 20802512, 22730292, 17572683, 23593654, 22674792, 11447123 and 4 more
- CDC25A: ExTRI2 (2 up, 0 down); PMID 27384875
- CDC6: ExTRI2, NTNU Curated (2 up, 0 down); PMID 20079629, 24774443
- CDK1: ExTRI2; PMID 20079629
- CDK2: ExTRI2; PMID 20079629
- CDKN1A: ExTRI2, NTNU Curated (10 up, 3 down); PMID 11175333, 26430912, 31375149, 25959498, 34535871, 37589417, 15899865, 27047740 and 3 more
- CERS6: ExTRI2; PMID 33934437
- CLU: ExTRI2, NTNU Curated (4 up, 0 down); PMID 21987172, 23786771
- COX4I1: ExTRI2; PMID 28161363
- CSF2: ExTRI2, GEREDB (3 up, 2 down); PMID 11116154, 11698476, 14662883
- CTNNB1: ExTRI2 (2 up, 0 down); PMID 32973139, 30905819, 27911878, 33314480, 34988202
- CTPS1 (CTP synthase 1): ExTRI2; PMID 34991621
- CXCR4 (C-X-C motif chemokine receptor 4): ExTRI2, TRRUST, SIGNOR (6 up, 0 down); PMID 17072343, 26026270, 33516877
- CYP11A1: ExTRI2; PMID 27080258
- CYP19A1: ExTRI2; PMID 27080258
- E2F1: ExTRI2, TRRUST, NTNU Curated (3 up, 0 down); PMID 22205655, 31649849, 37540752
- EEF1A1: ExTRI2; PMID 37328464
- EGFR: ExTRI2, HTRI, TRRUST, DoRothEA_A (37 up, 2 down); PMID 17875215, 19648825, 16651443, 19036157, 30426615, 24211838, 17595327, 36385375 and 15 more
- EIF4E: ExTRI2; PMID 19078965
- ELANE: ExTRI2 (3 up, 0 down); PMID 14594802
- EP300: ExTRI2; PMID 24648416
- EPHA2: ExTRI2; PMID 32814829
- ERBB2: ExTRI2, TRRUST (20 up, 4 down); PMID 19648825, 20838384, 16651443, 23445612, 25871401, 18773210, 27879270, 25402957 and 6 more
- ERBB3: ExTRI2, TRRUST (2 up, 0 down); PMID 19648825
- ESR1: ExTRI2 (3 up, 1 down); PMID 32929382, 18773210, 18316615, 21863258
- EZH2: ExTRI2 (2 up, 0 down); PMID 31004257, 25877750
- FGFR1: ExTRI2; PMID 35917517
- FOXA1: ExTRI2; PMID 32929382
- FOXK1: ExTRI2; PMID 32138762
- FOXM1: ExTRI2; PMID 37540752
- FZD1: ExTRI2; PMID 31375149
- FZD7: ExTRI2 (3 up, 0 down); PMID 34509526
- G3BP1: ExTRI2; PMID 25800057
- GCG: ExTRI2; PMID 31375149
- GINS1: ExTRI2; PMID 31375149
- GLO1: ExTRI2; PMID 36576700
- GOLGA4: ExTRI2; PMID 37415951
- GPER1: ExTRI2 (2 up, 0 down); PMID 37966628
- GSK3B (glycogen synthase kinase 3 beta): ExTRI2 (2 up, 0 down); PMID 32300640, 38018586
- HBB (hemoglobin subunit beta): ExTRI2 (2 up, 0 down); PMID 22134169, 25720531
- HBZ: ExTRI2; PMID 37685922
- HES2: ExTRI2; PMID 21372592
- HEY2: ExTRI2; PMID 21372592
- HMOX1: ExTRI2; PMID 33933780
- HOXC8: ExTRI2 (2 up, 0 down); PMID 35387975
- HSD17B1 (hydroxysteroid 17-beta dehydrogenase 1): ExTRI2; PMID 27080258
- HSPA1B (heat shock protein family A (Hsp70) member 1B): ExTRI2; PMID 24231679
- IFNG: ExTRI2 (2 up, 0 down); PMID 38020179
- IGF1R: ExTRI2; PMID 29559746
- IL10: ExTRI2 (4 up, 2 down); PMID 28664613, 31882173, 28610763
- IL1R1: ExTRI2; PMID 34753494
- IL2: ExTRI2; PMID 10817758
- IL4: ExTRI2 (3 up, 0 down); PMID 34364882
- IMPDH1 (inosine monophosphate dehydrogenase 1): ExTRI2; PMID 32209435
- INHA: ExTRI2; PMID 27080258
- ITGA6: ExTRI2 (8 up, 1 down); PMID 20332234, 24885403, 30012862, 23593654, 30903644
- JUN: ExTRI2; PMID 33314480
- KDR: ExTRI2; PMID 29246296
- KLF4: ExTRI2, NTNU Curated (3 up, 0 down); PMID 22337869
- KLF5: ExTRI2 (4 up, 0 down); PMID 35022570, 35259457, 31116584
- KRT13: ExTRI2; PMID 35280737
- LHCGR: ExTRI2; PMID 27080258
- MACC1: ExTRI2 (3 up, 0 down); PMID 28624808, 36999968
- MAPK1: ExTRI2 (2 up, 2 down); PMID 23838318, 37339496, 37248979
- MET: ExTRI2, TRRUST (2 up, 0 down); PMID 19648825
- MKI67: ExTRI2; PMID 27384875
- MMP13: ExTRI2, HTRI, TRRUST, SIGNOR, DoRothEA_A (3 up, 8 down); PMID 17822788, 29320405, 11274169, 11641401
- MMP2: ExTRI2, TRRUST, NTNU Curated (15 up, 1 down); PMID 10589685, 12010125, 9278454, 16079501, 28382490, 24103640, 33379356, 34082012
- MSH5: ExTRI2; PMID 32112110
- MSI1: ExTRI2; PMID 21730024
- MTOR: ExTRI2; PMID 19284373
- MVP: ExTRI2 (7 up, 4 down); PMID 15750632, 21344396, 18377424, 33516877, 22284440, 30903644, 32894437
- MYB: ExTRI2 (2 up, 0 down); PMID 29517281
- MYC (MYC proto-oncogene, bHLH transcription factor): ExTRI2 (6 up, 1 down); PMID 29029484, 30504235, 20190818, 35195778, 32161513, 19029303, 37345125, 33763698 and 2 more
- MYCN: TRRUST; PMID 17072343
- MYL2: ExTRI2 (5 up, 0 down); PMID 12746480, 7760795, 9043061
- NANOG: ExTRI2 (3 up, 0 down); PMID 26289635, 28400280
- NDRG1: ExTRI2, SIGNOR (2 up, 0 down); PMID 17072343, 28498432
- NEIL1: ExTRI2; PMID 27544639
- NES: ExTRI2; PMID 21730024
- NFE2L2: ExTRI2 (3 up, 0 down); PMID 34079797
- NFKB2: ExTRI2; PMID 26026270
- NLRP3: ExTRI2; PMID 32194830
- NONO: ExTRI2 (2 up, 0 down); PMID 23672612, 24349210
- NOTCH2: ExTRI2; PMID 31375149
- NOTCH3: ExTRI2 (4 up, 1 down); PMID 34533860, 21372592, 30321499
- NTHL1: ExTRI2 (2 up, 0 down); PMID 18307537, 11287425, 12519758, 32125823
- NTRK1: ExTRI2; PMID 35917517
- NUF2: ExTRI2; PMID 32217695
- OGG1: ExTRI2; PMID 11287425
- PAH: ExTRI2; PMID 15181195
- PAPPA: ExTRI2; PMID 27080258
- PARP1: ExTRI2 (9 up, 2 down); PMID 38037159, 32947956, 29805738, 35800891, 35501985, 34696665, 25993060, 33628586
- PCNA: ExTRI2; PMID 28382490, 11724293, 10597187
- PDXK (pyridoxal kinase): ExTRI2 (2 up, 0 down); PMID 32217695
- PEBP1: ExTRI2; PMID 36348434
- PFKFB4: ExTRI2 (3 up, 0 down); PMID 37500615
- PGP: ExTRI2 (2 up, 2 down); PMID 27466996, 21518485, 34876109
- PIK3CA: ExTRI2, GEREDB (7 up, 0 down); PMID 19430491, 28428004, 29175387
- PIK3CB: ExTRI2 (2 up, 0 down); PMID 32561752
- PINK1: ExTRI2; PMID 35195911
- PLAU: ExTRI2; PMID 19430491
- POLA1: ExTRI2; PMID 15615704
- PRKDC: ExTRI2; PMID 36475703
- PTGDR: ExTRI2; PMID 33782099
- PTH: ExTRI2; PMID 9989817
- PTPN2: ExTRI2; PMID 12554649
- RAB27B: ExTRI2; PMID 34753494
- RGS2: ExTRI2; PMID 38203580
- RPS6KA2: ExTRI2; PMID 23838318
- RPS6KA3: ExTRI2; PMID 30356079
- RUNX2: ExTRI2 (4 up, 0 down); PMID 36936386, 37525910, 34965997
- SHANK3: ExTRI2 (3 up, 0 down); PMID 37211699, 10369229
- SLC7A11 (solute carrier family 7 member 11): ExTRI2; PMID 38042059
- SLIT2: ExTRI2; PMID 37321837
- SLTM: ExTRI2 (3 up, 0 down); PMID 19151767, 33312753, 37907737
- SMAD2 (SMAD family member 2): ExTRI2; PMID 29187452
- SMAD7: ExTRI2 (3 up, 0 down); PMID 16278212, 25602745
- SNAI1 (snail family transcriptional repressor 1): ExTRI2 (4 up, 1 down); PMID 28708785, 28428004, 22787154, 31947591, 33379356, 34131399
- SOX2: ExTRI2 (4 up, 3 down); PMID 24885403, 21730024, 36717549, 36397101
- SPP1: ExTRI2; PMID 36943004, 31481087
- STAT3: ExTRI2 (4 up, 1 down); PMID 23052245, 30942400, 37370092
- TGFB1: ExTRI2; PMID 30275756, 18075498, 29187452
- TGFB2: ExTRI2; PMID 33767152
- TGFBR1: ExTRI2 (2 up, 0 down); PMID 34628486, 33767152
- TIE1 (tyrosine kinase with immunoglobulin like and EGF like domains 1): ExTRI2; PMID 29246296
- TK1: ExTRI2; PMID 33194034
- TLR4: ExTRI2; PMID 28775780
- TLR5: ExTRI2; PMID 28775780
- TNC: ExTRI2; PMID 35917517
- TOP1 (DNA topoisomerase I): ExTRI2; PMID 25539742
- TOP2A: ExTRI2, TRRUST; PMID 10597187, 30903644, 11724293
- TRAF2: ExTRI2; PMID 32764479
- TSC22D1: ExTRI2; PMID 20713358
- TSPAN13: ExTRI2; PMID 37541212
- TWIST1: ExTRI2 (2 up, 0 down); PMID 33379356, 18172301
- ULK1: ExTRI2; PMID 36642732
- ULK2: ExTRI2; PMID 36642732
- VEGFA: ExTRI2 (5 up, 3 down); PMID 33822264, 34306080, 32423800, 27047740, 16198352
- VEGFB: ExTRI2; PMID 31511520
- VEGFC: ExTRI2; PMID 32138762
- VIM: ExTRI2; PMID 33379356
- YWHAZ: ExTRI2; PMID 36512307
- ZEB1: ExTRI2 (4 up, 0 down); PMID 29970904, 33379356, 38114778, 31856394

Repressed targets (73):
- MMP9 (matrix metallopeptidase 9): ExTRI2 (1 up, 1 down); PMID 35926755, 34082012
- SLC5A2 (solute carrier family 5 member 2): ExTRI2; PMID 34533842
- MMP12 (matrix metallopeptidase 12): ExTRI2, NTNU Curated (2 up, 3 down); PMID 15702969, 33958583
- HSPA5 (heat shock protein family A (Hsp70) member 5): ExTRI2; PMID 8972186
- EPO (erythropoietin): ExTRI2 (1 up, 2 down); PMID 27524241, 19745601
- PTPN1 (protein tyrosine phosphatase non-receptor type 1): ExTRI2, NTNU Curated (3 up, 1 down); PMID 12554649, 36241662
- ACTA2 (actin alpha 2, smooth muscle): ExTRI2, NTNU Curated (0 up, 3 down); PMID 24446247, 19261809, 34253690, 37556352
- MIR200B (microRNA 200b): ExTRI2; PMID 34110104
- TIAM2 (TIAM Rac1 associated GEF 2): ExTRI2; PMID 37393317
- RAD9A (RAD9 checkpoint clamp component A): ExTRI2, TRRUST (1 up, 1 down); PMID 20596676
- MYOD1 (myogenic differentiation 1): ExTRI2, NTNU Curated (0 up, 2 down); PMID 20004191
- FAS (Fas cell surface death receptor): ExTRI2, TRRUST, NTNU Curated (0 up, 5 down); PMID 10903433
- ANAPC4 (anaphase promoting complex subunit 4): ExTRI2, TRRUST (0 up, 2 down); PMID 20596676
- SLC6A4 (solute carrier family 6 member 4): ExTRI2, TRRUST, TFactS; PMID 15229244, 17360901, 23765727, 20100814
- CDH1 (cadherin 1): ExTRI2, TRRUST, SIGNOR (5 up, 4 down); PMID 17072343, 25645014, 25201740, 31947591, 34131399, 28708785
- CCNB1 (cyclin B1): ExTRI2, TRRUST (2 up, 6 down); PMID 20596676, 12695516, 26430912, 30947518, 27047740, 34082012
- PIAS3 (protein inhibitor of activated STAT 3): ExTRI2 (0 up, 2 down); PMID 30942400
- CPS1 (carbamoyl-phosphate synthase 1): ExTRI2, NTNU Curated (0 up, 7 down); PMID 19272383, 32029232
- TYMS (thymidylate synthetase): ExTRI2, TRRUST, SIGNOR (0 up, 5 down); PMID 17072343
- LRP1 (LDL receptor related protein 1): ExTRI2, NTNU Curated (1 up, 2 down); PMID 21344396, 16489918
- LINC00511 (long independently transcribed non-coding RNA 511): ExTRI2; PMID 31856394
- POLB (DNA polymerase beta): ExTRI2; PMID 27544639
- PLA2R1 (phospholipase A2 receptor 1): ExTRI2; PMID 36588134
- HSPD1 (heat shock protein family D (Hsp60) member 1): ExTRI2; PMID 19470374
- COL1A2 (collagen type I alpha 2 chain): ExTRI2, NTNU Curated (0 up, 15 down); PMID 12917425, 16278212, 12446674, 16012952, 20713358
- F3 (coagulation factor III, tissue factor): NTNU Curated; PMID 11390977
- MAP2K7 (mitogen-activated protein kinase kinase 7): ExTRI2 (1 up, 1 down); PMID 23838318, 38182573
- PIN1 (peptidylprolyl cis/trans isomerase, NIMA-interacting 1): ExTRI2 (2 up, 1 down); PMID 37929660
- SCD (stearoyl-CoA desaturase): ExTRI2 (0 up, 2 down); PMID 32952654
- ABCC2 (ATP binding cassette subfamily C member 2): ExTRI2, NTNU Curated (1 up, 4 down); PMID 12963034, 22361279, 11557127
- MCAT (malonyl-CoA-acyl carrier protein transacylase): ExTRI2; PMID 11751932
- C16orf82 (chromosome 16 open reading frame 82): ExTRI2 (1 up, 1 down); PMID 31127190
- RBBP8 (RB binding protein 8, endonuclease): ExTRI2, TRRUST, DoRothEA_A (0 up, 3 down); PMID 20596676
- NOTCH4 (notch receptor 4): ExTRI2 (2 up, 1 down); PMID 23593654
- HLA-E (major histocompatibility complex, class I, E): NTNU Curated; PMID 8163940
- MEF2B (myocyte enhancer factor 2B): ExTRI2 (0 up, 2 down); PMID 34778410
- GLB1 (galactosidase beta 1): ExTRI2; PMID 24165022
- PIN1P1 (peptidylprolyl cis/trans isomerase, NIMA-interacting 1 pseudogene 1): ExTRI2; PMID 37929660
- SKP2 (S-phase kinase associated protein 2): ExTRI2, TRRUST (0 up, 2 down); PMID 20596676
- CDKN3 (cyclin dependent kinase inhibitor 3): ExTRI2, TRRUST (1 up, 1 down); PMID 20596676
- GHR (growth hormone receptor): ExTRI2 (1 up, 1 down); PMID 9733777
- COL1A1 (collagen type I alpha 1 chain): ExTRI2, GEREDB (1 up, 4 down); PMID 11395503, 27591085
- TGFB3 (transforming growth factor beta 3): ExTRI2 (0 up, 4 down); PMID 37082693
- CXCL3 (C-X-C motif chemokine ligand 3): ExTRI2 (0 up, 3 down); PMID 32061437
- AQP1 (aquaporin 1 (Colton blood group)): ExTRI2; PMID 34533842
- FURIN (furin, paired basic amino acid cleaving enzyme): ExTRI2; PMID 38032088
- CXCR2 (C-X-C motif chemokine receptor 2): ExTRI2; PMID 32061437
- HLA-DQB2 (major histocompatibility complex, class II, DQ beta 2): ExTRI2; PMID 9442396
- CORO1C (coronin 1C): ExTRI2 (2 up, 2 down); PMID 28302118
- CDC20 (cell division cycle 20): ExTRI2, TRRUST (0 up, 2 down); PMID 20596676
- GPX4 (glutathione peroxidase 4): ExTRI2; PMID 37351767
- MUC5AC (mucin 5AC, oligomeric mucus/gel-forming): ExTRI2 (0 up, 2 down); PMID 37324942
- TP53 (tumor protein p53): ExTRI2, NTNU Curated (0 up, 10 down); PMID 12835324, 16963428, 35231468, 28928774, 16158057, 12743601
- FOXO3 (forkhead box O3): ExTRI2; PMID 25821081
- TUBB3 (tubulin beta 3 class III): ExTRI2; PMID 34982407
- MNAT1 (MNAT1 component of CDK activating kinase): ExTRI2, TRRUST (0 up, 2 down); PMID 20596676
- AJAP1 (adherens junctions associated protein 1): ExTRI2 (1 up, 1 down); PMID 37589417
- CKS2 (CDC28 protein kinase regulatory subunit 2): ExTRI2, TRRUST (1 up, 2 down); PMID 20596676, 37744456, 26137251
- SPON1 (spondin 1): ExTRI2, NTNU Curated (0 up, 3 down); PMID 22592270
- PDGFB (platelet derived growth factor subunit B): ExTRI2 (1 up, 1 down); PMID 11390977, 37290675
- KPNA2 (karyopherin subunit alpha 2): ExTRI2, TRRUST, DoRothEA_A (0 up, 3 down); PMID 20596676
- SUMO1 (small ubiquitin like modifier 1): ExTRI2, TRRUST, DoRothEA_A (0 up, 3 down); PMID 20596676
- IBSP (integrin binding sialoprotein): ExTRI2, GEREDB (0 up, 2 down); PMID 11283267
- PDGFRB (platelet derived growth factor receptor beta): ExTRI2 (0 up, 2 down); PMID 28928774, 34266873
- BAX (BCL2 associated X, apoptosis regulator): ExTRI2 (1 up, 2 down); PMID 26430912, 25993060, 18258596
- MUSK (muscle associated receptor tyrosine kinase): ExTRI2; PMID 25354590
- PTEN (phosphatase and tensin homolog): ExTRI2 (0 up, 4 down); PMID 34680946
- EGR1 (early growth response 1): ExTRI2; PMID 27072400, 33627425
- GADD45A (growth arrest and DNA damage inducible alpha): ExTRI2; PMID 33556375
- CDKN2A (cyclin dependent kinase inhibitor 2A): ExTRI2, NTNU Curated (1 up, 11 down); PMID 24165022, 26168478, 34253690, 32004475, 35702257, 15899865, 37500167
- SMURF2 (SMAD specific E3 ubiquitin protein ligase 2): ExTRI2; PMID 35637952
- FERMT2 (FERM domain containing kindlin 2): ExTRI2; PMID 34709966
- CCNC (cyclin C): ExTRI2, TRRUST (0 up, 2 down); PMID 20596676

Targets with no sign in the literature, given a positive sign by the database's default rules (47):
- TNF (tumor necrosis factor): ExTRI2; PMID 12086581
- FN1 (fibronectin 1): ExTRI2; PMID 36943004
- ROCK1 (Rho associated coiled-coil containing protein kinase 1): ExTRI2; PMID 29669280
- LY6D (lymphocyte antigen 6 family member D): ExTRI2; PMID 35022570
- LRRC8A (leucine rich repeat containing 8 VRAC subunit A): ExTRI2; PMID 36632452
- FKBP4 (FKBP prolyl isomerase 4): ExTRI2; PMID 23786771
- HIF1A (hypoxia inducible factor 1 subunit alpha): ExTRI2; PMID 25965573, 31700144, 29029484, 29529249, 35692750
- RAD51 (RAD51 recombinase): ExTRI2; PMID 36906654
- GPX1 (glutathione peroxidase 1): ExTRI2; PMID 9488664
- ACSL1 (acyl-CoA synthetase long chain family member 1): ExTRI2; PMID 37290675
- NPM1 (nucleophosmin 1): ExTRI2; PMID 16415342
- SP7 (Sp7 transcription factor): ExTRI2; PMID 36943004
- MKNK2 (MAPK interacting serine/threonine kinase 2): ExTRI2; PMID 22249268
- MUC1 (mucin 1, cell surface associated): ExTRI2; PMID 34976785
- UCP1 (uncoupling protein 1): ExTRI2; PMID 37321837
- FYN (FYN proto-oncogene, Src family tyrosine kinase): ExTRI2; PMID 37290675
- PCK2 (phosphoenolpyruvate carboxykinase 2, mitochondrial): ExTRI2; PMID 34266873
- ACTN1 (actinin alpha 1): ExTRI2; PMID 18335541
- RASA1 (RAS p21 protein activator 1): ExTRI2; PMID 36747515
- AP2B1 (adaptor related protein complex 2 subunit beta 1): ExTRI2; PMID 11447123
- ANGPTL1 (angiopoietin like 1): ExTRI2; PMID 15940350
- MIA (MIA SH3 domain containing): TRRUST; PMID 23672612
- HOXA11 (homeobox A11): ExTRI2; PMID 37059588
- ABCC3 (ATP binding cassette subfamily C member 3): ExTRI2; PMID 30221675
- CBX5 (chromobox 5): ExTRI2; PMID 32585856
- ABCB4 (ATP binding cassette subfamily B member 4): ExTRI2; PMID 19323802
- FOXC2 (forkhead box C2): ExTRI2; PMID 34324140
- CALM1 (calmodulin 1): ExTRI2; PMID 20614234
- SIRT2 (sirtuin 2): ExTRI2; PMID 36943004
- MMP1 (matrix metallopeptidase 1): ExTRI2; PMID 30905819
- ARG2 (arginase 2): ExTRI2; PMID 37290675
- NRP2 (neuropilin 2): ExTRI2; PMID 36943004
- IL6 (interleukin 6): ExTRI2; PMID 25398005, 26512918
- CCL24 (C-C motif chemokine ligand 24): ExTRI2; PMID 37290675
- JMJD1C (jumonji domain containing 1C): ExTRI2; PMID 33285300
- TSHR (thyroid stimulating hormone receptor): ExTRI2; PMID 10375026
- ITGB8 (integrin subunit beta 8): ExTRI2; PMID 30275756
- MKNK1 (MAPK interacting serine/threonine kinase 1): ExTRI2; PMID 22249268
- PRM1 (protamine 1): ExTRI2; PMID 10849508
- ATP7A (ATPase copper transporting alpha): ExTRI2; PMID 22249268
- RAN (RAN, member RAS oncogene family): ExTRI2; PMID 34364882
- GRIA2 (glutamate ionotropic receptor AMPA type subunit 2): ExTRI2; PMID 20614234, 22526143
- AXL (AXL receptor tyrosine kinase): ExTRI2; PMID 37290675
- CITED2 (Cbp/p300 interacting transactivator with ED-rich tail 2): ExTRI2; PMID 33627425
- KRT16 (keratin 16): ExTRI2; PMID 35022570
- WNT3A (Wnt family member 3A): ExTRI2; PMID 37563362
- MIR221 (microRNA 221): ExTRI2; PMID 35201663
